Overactivation, NMDARs leads to Decreased, Neuronal network function in adult brain
Key event relationship 3069, AOP-Wiki
Upstream event: Overactivation, NMDARs
Downstream event: Decreased, Neuronal network function in adult brain

Part of:
- Neuron defect induced early behavioral change (AOP 471)